Biotransformation rule bt0219: Hemiaminal -> Amine + Aldehyde (EAWAG-BBD)

Hydroxyaminal -> Amine + Amide
Aerobic Likelihood: Very likely
EAWAG-BBD Reaction(s):
- Diethanolamine (OCCNCCO) => Ethanolamine (NCCO) + Acetaldehyde; catalysed by triethanolamine lyase (EC 4.3.3.-); via [Unstable Hemiaminal Intermediate]; rule bt0218: 2-Hydroxyethylamine to Hemiaminal; reference: Frings J, Wondrak C, Schink B. Arch Microbiol (1994) 162(1-2): 103-7.
- 1-Nitro-1,3,5-triazinane-2,4-diol (OC1NCN(C(O)N1)[N+]([O-])=O) + 2H2O => 4-Nitro-2,4-diazabutanal ([O-][N+](=O)NCNC=O) + Formamide (NC=O) + NO2- + 4H+ + 3e-; catalysed by no enzyme named; reference: Bhushan B, Trott S, Spain JC, Halasz A, Paquet L, Hawari J. Appl Environ Microbiol (2003) 69(3): 1347-51.
- Triethanolamine (OCCN(CCO)CCO) => Acetaldehyde + Diethanolamine (OCCNCCO); catalysed by triethanolamine lyase (EC 4.3.3.-); via [Unstable Hemiaminal Intermediate]; rule bt0218: 2-Hydroxyethylamine to Hemiaminal; reference: Frings J, Wondrak C, Schink B. Arch Microbiol (1994) 162(1-2): 103-7.
Enzymes whose known reactions match this rule in silico (enviLink): ureidoglycolate amidohydrolase (EC 3.5.1.116); ureidoglycolate lyase (EC 4.3.2.3).